NPLOC4 (nuclear protein localization 4 homolog (S. cerevisiae))
Signalling relations curated in SPIKE. Organism: Homo sapiens.

Interacts with: UBC [PMID 17070805]